# Arth_2426 regulon

Organism: Arthrobacter sp. FB24
Source: RegPrecise 3
Regulator type: Transcription factor
Regulation mode: repressor
Size: 5 genes in 2 operons
Method: comparative genomics reconstruction; positions are relative to the first gene's start codon

Regulated operons:
Operon Arth_2426-Arth_2427
  Sites: CTGGGAAAGCGCATTCCCAC at -129 (score 6.1); CATGGCAAGCGCTTTCCCGA at -81 (score 5.7)
  Arth_2426: Sugar utilization transctriptional regulator, LacI family
  Arth_2427: endo-1,4-beta-xylanase B
Operon SCO2752-SCO2751-SCO2750
  Sites: TCGGGAAAGCGCTTGCCATG at -103 (score 5.7); GTGGGAATGCGCTTTCCCAG at -55 (score 6.1)
  SCO2752 (Arth_2425): Predicted glucose-fructose oxidoreductase
  SCO2751 (Arth_2424): Conserved hypothetical protein, potentially related to sugar utilization
  SCO2750 (Arth_2423): Predicted sugar phosphate isomerases/epimerase

Biological process: Sugar utilization
Regulator family: LacI
Regulator locus tag: Arth_2426
Regulog: Arth_2426 - Micrococcineae
